PTGER2 (Homo sapiens): relations recorded in Comparative Toxicogenomics Database
Gene-to-gene relations here were derived automatically, often by joining two papers through a shared chemical. They need not mean that one gene acts on the other.

PTGER2 catalyses a step that precedes the step catalysed by CGA [PMID 23071612]; CGB3 [PMID 19541795]; CGB5 [PMID 19541795]; CGB8 [PMID 19541795]; LHB [PMID 23071612].
PTGER2 changes the state of ARRB2 [PMID 25191754]; CARM1 [PMID 20360387]; DISC1 [PMID 16293762]; ESR1 [PMID 20360387]; GLP1R [PMID 25191754]; GRK2 [PMID 25191754]; HRH2; INHBA [PMID 20074812]; PDE4B [PMID 16293762]; PRL [PMID 20074812]; PTK2 [PMID 12826277]; RAP1B [PMID 21693435]; TFF1 [PMID 20360387].
PTGER2 controls expression of CCL2 [PMID 16784723]; CCL27 [PMID 16784723]; CCL5 [PMID 16784723].
PTGER2 controls production of 3',5'-cyclic AMP.
PTGER2 has its expression controlled by INS [PMID 28628672].
PTGER2 has its state changed by ACE [PMID 14738173, 27636113, 30102254]; ADRB2 [PMID 17369603, 27636113, 30102254]; AKR1C3 [PMID 20036328, 27636113]; ANXA1 [PMID 21777521, 27636113, 30102254]; CAT [PMID 10899936, 27636113, 30102254]; CGB3 [PMID 18555068, 27636113]; CGB5 [PMID 18555068, 27636113]; CGB8 [PMID 18555068, 27636113]; DUSP1 [PMID 21911040, 27636113, 30102254]; EGF [PMID 17805209, 27636113, 30102254]; FGF20 [PMID 12360478, 27636113, 30102254]; GSTM2 [PMID 10905636, 27636113, 30102254]; GSTM3 [PMID 10905636, 27636113, 30102254]; HIF1A [PMID 20042640, 27636113, 30102254]; HMOX1 [PMID 19428335, 22155307, 27636113, 30102254]; HPGD [PMID 19584167, 27636113, 30102254]; IL10 [PMID 7582491, 12548226, 27636113, 30102254]; IL1A [PMID 8218930, 15167967, 21513769, 27636113, 30102254]; IL1B [PMID 1515551, 7582491, 9266823, 11229466, 11854442, 12512699 and 26 more]; NOS2 [PMID 21147091, 27636113, 30102254]; PDGFA [PMID 19201774, 27636113, 30102254]; PLD1 [PMID 17640750, 27636113, 30102254]; PLD2 [PMID 17640750, 27636113, 30102254]; PTGES [PMID 17369862, 19428335, 20042640, 27636113, 30102254]; PTGES2 [PMID 27636113, 30102254].
PTGER2 has its state changed by PTGS1 [PMID 10231640, 10718109, 14508638, 16894348, 17084486, 19751497 and 2 more]; PTGS2 [PMID 7575673, 8621535, 8662662, 9266823, 9705326, 10231640 and 56 more]; SIRT1 [PMID 20844277, 23257246, 27636113, 30102254]; SOD2 [PMID 14514642, 27636113, 30102254]; TNF [PMID 1515551, 1993070, 9576062, 12743569, 15489888, 16492401 and 10 more]; VEGFA [PMID 21681689, 27636113, 30102254].
PTGER2 is affected by 3-isobutyl-1-methyl-7H-xanthine [PMID 28628672]; 4,4'-sulfonyldiphenol [PMID 28628672]; AH23848 [PMID 19407222]; Arsenic Trioxide [PMID 20458559]; Copper [PMID 20971185]; Cryptotanshinone [PMID 30208247]; Delta(9)-tetrahydrocannabinol [PMID 29691375]; N(alpha)-methyl-L-tryptophan [PMID 31054353]; NS-398 [PMID 17709599]; Resveratrol [PMID 23557933]; S-(1,2-dichlorovinyl)-L-cysteine [PMID 35811015]; Zinc deficiency [PMID 22171008]; all-trans-retinoic acid [PMID 33167477]; aristolochic acid A [PMID 33212167]; asbestos [PMID 22398240]; benzene [PMID 20359517, 33064461]; benzo[a]pyrene [PMID 20064835, 27901495]; benzo[a]pyrene diol epoxide I [PMID 20382639]; bis(2-ethylhexyl) phthalate [PMID 15620428, 31163220]; bisphenol A [PMID 31601247]; calcitriol [PMID 16002434]; dexamethasone [PMID 28628672]; dichloromethane [PMID 20359517]; disodium selenite [PMID 18175754]; endocannabinoid [PMID 30102254].
PTGER2 is affected by ethylbenzene [PMID 20359517]; fonofos [PMID 22847954]; fulvestrant [PMID 31601247]; indometacin [PMID 17555711, 28628672]; levonorgestrel [PMID 19074003]; lipopolysaccharide [PMID 25715797, 35811015]; methylisothiazolinone [PMID 31629900]; nickel atom [PMID 24768652, 25583101]; o-xylene [PMID 20359517]; parathion [PMID 22847954]; progesterone [PMID 21558462, 21795739]; propanal [PMID 26079696]; prostaglandin D2; prostaglandin E2 [PMID 15131310, 15930264, 17430113, 17709599, 23526216, 30208247]; prostaglandin F2alpha; silicon dioxide [PMID 25895662]; temozolomide [PMID 31758290]; terbufos [PMID 22847954]; testosterone undecanoate [PMID 19074003]; toluene [PMID 20359517]; trichloroethene [PMID 20359517]; valproic acid [PMID 29154799].
PTGER2 is in a complex with SRC.